Reaction: NADP+ + 3-Dehydro-L-gulonate <-> H+ + NADPH + (4R,5S)-4,5,6-Trihydroxy-2,3-dioxohexanoate (SABIO-RK)